Pathway figure: Slit/Robo Signaling pathway in Bone Metabolism
Paper: Role of Slit/Robo Signaling pathway in Bone Metabolism. Lingyu Jiang, et al. Int J Biol Sci. 2022;18(3):1303-1312. PMC8771833, F3

Caption: The Proteolysis of Slit and Robo. (A) The slit protein has a conserved proteolysis site between the fifth and sixth EGF repeats and is cleaved by an unknown protease to grow the N-terminal fragment (Slit-N) and short C-terminal piece (Slit-C). They can bind to different receptors to perform various functions. (B) The binding of the Slit protein fixed to the extracellular matrix to the Robo on the cell membrane results in the exposure of the cleavage site of metalloproteinases in the area adjacent to the membrane of Robo protein. Under the action of Kuzbanian in Drosophila (ADAM10 in mammals), the Robo protein is cleaved, and its extracellular domain falls away. In human cancer cells, the lagged residues of the extracellular domain of Robo are further cleaved by γ secretase, and the resulting C-terminal fragments can then be transferred to the nucleus.
